Organism: Homo sapiens
Source: DisGeNet, disease

Members (67):
ALB, APEX1, ASIC1, ASTN1, BDNF, CCL2, CD14, CEBPB, CES1, CFB, CHRM2, CHRNA7, CLEC4E, CSF3, CXCL10, EPO, FGF2, FOS, GABRB3, GABRG3, GRM8, GSK3B, HSPA1A, IFNL3, IL10, IL12RB2, IL13RA2, IL17RD, IL18R1, IL1A, IL1B, IL1R1, IL1RN, IL2, IL31RA, IL6, IL7, IL9R, IRF1, JUN, LSG1, LY86, MMP9, MPO, NPPB, PARP1, PGLYRP1, PPP3CA, PTGS2, S100B
SERPINC1, SOD2, TICAM2, TLR1, TLR2, TLR4, TLR9, TNF, TNFRSF13B, TNFRSF13C, TNFRSF14, TNFRSF1A, TNFSF10, TNFSF12, TRAF4, UCP2, VEGFA

Category: Brain Injuries, Focal